1-O-4-hydroxybenzoyl-beta-D-glucose (cpd32975) in ModelSEED biochemistry

formula C13H16O8, charge 0, mass 300.265; SMILES O=C(O[C@@H]1O[C@H](CO)[C@@H](O)[C@H](O)[C@H]1O)c1ccc(O)cc1; InChIKey XWTGDGASXRARSP-HMUNZLOLSA-N

Synonyms: 1-O-p-hydroxybenzoyl-beta-D-glucose; 4-hydroxybenzoyl glucose; p-hydroxybenzoyl glucose

MetaCyc CPD-15283

Consumed in:
- cyanidin 3-O-glucoside-7-O-(6-O-(4-O-(glucosyl)-oxybenzoyl)-glucoside) + 1-O-4-hydroxybenzoyl-beta-D-glucose <=> D-Glucose + H+ + cyanidin 3-O-glucoside-7-O-(6-O-(4-O-(6-O-(p-hydroxybenzoyl)-glucosyl)-oxybenzoyl)-glucoside) (rxn40596)
- Cyanidin 3-O-glucoside + 1-O-4-hydroxybenzoyl-beta-D-glucose <=> H+ + 4-Hydroxybenzoate + Cyanidin 3,7-di-O-beta-D-glucoside (rxn41110, EC 2.4.1.300)
- 1-O-4-hydroxybenzoyl-beta-D-glucose + delphinidin 3-O-rutinoside-7-O-(6-O-(4-O-(glucosyl)-oxybenzoyl)-glucoside) <=> D-Glucose + H+ + delphinidin 3-O-rutinoside-7-O-(6-O-(4-O-(6-O-(p-hydroxybenzoyl)-glucosyl)-oxybenzoyl)-glucoside) (rxn42544)
- delphinidin 3-rhamnoglucoside + 1-O-4-hydroxybenzoyl-beta-D-glucose <=> H+ + 4-Hydroxybenzoate + bisdeacylplatyconin (rxn44198)
- 1-O-4-hydroxybenzoyl-beta-D-glucose + cyanidin 3-O-glucoside-7-O-(6-O-(p-hydroxybenzoyl)-glucoside) <=> 4-Hydroxybenzoate + cyanidin 3-O-glucoside-7-O-(6-O-(4-O-(glucosyl)-oxybenzoyl)-glucoside) (rxn44477)
- 1-O-4-hydroxybenzoyl-beta-D-glucose + delphinidin 3-O-rutinoside-7-O-(6-O-(p-hydroxybenzoyl)-glucoside) <=> 4-Hydroxybenzoate + delphinidin 3-O-rutinoside-7-O-(6-O-(4-O-(glucosyl)-oxybenzoyl)-glucoside) (rxn45014)
- Cyanidin 3,7-di-O-beta-D-glucoside + 1-O-4-hydroxybenzoyl-beta-D-glucose <=> D-Glucose + H+ + cyanidin 3-O-glucoside-7-O-(6-O-(p-hydroxybenzoyl)-glucoside) (rxn46317)
- 1-O-4-hydroxybenzoyl-beta-D-glucose + bisdeacylplatyconin <=> D-Glucose + H+ + delphinidin 3-O-rutinoside-7-O-(6-O-(p-hydroxybenzoyl)-glucoside) (rxn48182)